Ndp mouse PMID:27823583
Organism: Mus musculus
Type: Gene Ontology causal activity model

Activities:
1. activity of Ndp [PMID 27823583]
   is causally upstream of or within angiogenesis [PMID 27823583]

2. activity of Fzd4 [PMID 27823583]
   is causally upstream of or within angiogenesis [PMID 27823583]
Other statements:
- Fzd4
- Ndp
- angiogenesis
- molecular_function

Gene products: Fzd4, Ndp